EC 1.14.13.25: methane monooxygenase (soluble) (BRENDA) (part 4 of 6)

Iguchi, H.; Yurimoto, H.; Sakai, Y. Soluble and particulate methane monooxygenase gene clusters of the type I methanotroph Methylovulum miyakonense HT12 (2010), FEMS Microbiol. Lett., 312, 71-76.
Organisms: Methylovulum miyakonense, Methylovulum miyakonense HT12
Protein: mmoX (E1CBX4) (alpha-subunit; a type I methanotroph) [Methylovulum miyakonense, Methylovulum miyakonense HT12]
Localisation: soluble [Methylovulum miyakonense]
Cloning: DNA and amino acid sequence determination and analysis. The sMMO gene cluster consists of the structural genes mmoXYBZDC, the regulatory genes mmoG and mmoR and another ORF orf1. These sMMO genes are transcribed as a single unit from a s54-dependent promoter located upstream of mmoX [Methylovulum miyakonense]
Names used: sMMO [Methylovulum miyakonense]; soluble methane monooxygenase [Methylovulum miyakonense]

Vorobev, A.V.; Baani, M.; Doronina, N.V.; Brady, A.L.; Liesack, W.; Dunfield, P.F.; Dedysh, S.N. Methyloferula stellata gen. nov., sp. nov., an acidophilic, obligately methanotrophic bacterium possessing only a soluble methane monooxygenase (2011), Int. J. Syst. Evol. Microbiol., 61, 2456-2463.
Organisms: Methyloferula stellata, Methyloferula stellata AR4T, Methyloferula stellata gen. nov., sp. nov., Methyloferula stellata LAY, Methyloferula stellata SOP9
Protein: E0WMN6, E0WMN7, E0WMN8 (gene mmoX; E0WMN6: alpha-subunit, strain AR4T; isolated from an acidic peat soil sampled at a depth of 10 cm of the oligo-mesotrophic fen Torfjanoye, Archangelsk region, European North Russia, gene mmoX; E0WMN7: alpha-subunit, strain SOP9; isolated from an acidic peat soil sampled at a depth of 10 to 20 cm of the Sphagnum peat bog Bakchar, West Siberia, Russia, gene mmoX; E0WMN8: alpha-subunit, strain LAY; isolated from acidic forest soil near Marburg, Germany, gene mmoX) [Methyloferula stellata]; E0WMN6 (E0WMN6: alpha-subunit, strain AR4T; isolated from an acidic peat soil sampled at a depth of 10 cm of the oligo-mesotrophic fen Torfjanoye, Archangelsk region, European North Russia, gene mmoX) [Methyloferula stellata AR4T]; gene mmoX [Methyloferula stellata gen. nov., sp. nov.]; E0WMN8 (alpha-subunit, strain LAY; isolated from acidic forest soil near Marburg, Germany, gene mmoX) [Methyloferula stellata LAY]; E0WMN7 (alpha-subunit, strain SOP9; isolated from an acidic peat soil sampled at a depth of 10 to 20 cm of the Sphagnum peat bog Bakchar, West Siberia, Russia, gene mmoX) [Methyloferula stellata SOP9]
Localisation: soluble [Methyloferula stellata]
Source tissue: colorimetric naphthalene oxidation test used for sMMO activity in cells, cells are able to grow on methane and independently of Cu2+. Cells grow at pH range 3.5-7.2 with the 11 optimum at pH 4.8-5.2. The temperature range for growth is 4-33°C with the optimum at 20-23°C [Methyloferula stellata]
Cloning: gene mmoX, DNA and amino acid sequence determination and analysis [Methyloferula stellata]
Names used: sMMO [Methyloferula stellata]; soluble methane monooxygenase [Methyloferula stellata]

Tinberg, C.E.; Lippard, S.J. Dioxygen activation in soluble methane monooxygenase (2011), Acc. Chem. Res., 44, 280-288.
Organisms: Methylococcus capsulatus
Protein: mmoX (P22869), mmoY (P18798), mmoZ (P11987) (alpha subunit and beta subunit and gamma subunit)
Metals and ions: Fe2+ (contains a diiron center)
Names used: MMOH (diiron(II) center of the hydroxylase component of soluble methane monooxygenase); sMMO

Lee, S.J.; McCormick, M.S.; Lippard, S.J.; Cho, U.S. Control of substrate access to the active site in methane monooxygenase (2013), Nature, 494, 380-384.
Organisms: Methylococcus capsulatus
Protein: mmoX (P22869), mmoY (P18798), mmoZ (P11987) (alpha subunit and beta subunit and gamma subunit)
Substrates and products: propylene + NADH + H+ + O2 -> propylene oxide + NAD+ + H2O
Cofactors: NADH
Activators (+): regulatory protein MMOB (the native regulatory protein MMOB is required for maximum enzyme activity)
Subunits: heterotrimer
Crystal structure: sitting drop vapor diffusion method, using 0.1 M MES (pH 6.5) and 15% PEG 20000 (w/v)
Cloning: expressed in Escherichia coli
Purification: DEAE-Sepharose column chromatography, Q sepharose column chromatography, S-200 gel filtration, and S-300 gel filtration
Names used: MMOH; sMMO (the enzyme contains three protein components, a 251 kDa hydroxylase (MMOH), a 38.6 kDa reductase (MMOR), and a 15.9 kDa regulatory protein (MMOB) required to couple electron consumption with substrate hydroxylation at the catalytic diiron center of MMOH)

Kalidass, B.; Ul-Haque, M.F.; Baral, B.S.; DiSpirito, A.A.; Semrau, J.D. Competition between metals for binding to methanobactin enables expression of soluble methane monooxygenase in the presence of copper (2015), Appl. Environ. Microbiol., 81, 1024-1031 .
Organisms: Methylosinus trichosporium OB3b
Protein: mmoX (P27353), mmoZ (P27355), mmoY (P27354), mmoB (P27356), mmoC (Q53563), mmoD (Q53562) (P27353 (alpha/MmoX), P27355 (gamma/MmoZ), P27354 (beta/MmoY), P27356 (MmoB), Q53563 (MmoC), Q53562 (MmoD). The soluble methane monooxygenase (sMMO) consists of four components A/MMOH (composed of alpha/MmoX, beta/MmoY and gamma/MmoZ), B/MMOB (MmoB), C/MMOR (MmoC) and D/MMOD (MmoD))
Expression: up-regulated (soluble, methane monooxygenase (sMMO) is expressed and active in the presence of copper if gold is also simultaneously present. Such expression is due to gold binding to methanobactin produced by Methylosinus trichosporium OB3b, thereby limiting copper uptake. Such expression and activity is significantly reduced if methanobactin preloaded with copper is also added. Both soluble, methane monooxygenase (sMMO) and particulate methane monooxygenase (pMMO) can be expressed when copper and gold are present, as gold effectively competes with copper for binding to methanobactin. Under certain geochemical conditions, both forms of methane monooxygenase may be expressed and active in situ)
Localisation: cytoplasm
Names used: sMMO; soluble methane monooxygenase

Farhan Ul-Haque, M.; Kalidass, B.; Vorobev, A.; Baral, B.S.; DiSpirito, A.A.; Semrau, J.D. Methanobactin from Methylocystis sp. strain SB2 affects gene expression and methane monooxygenase activity in Methylosinus trichosporium OB3b (2015), Appl. Environ. Microbiol., 81, 2466-2473 .
Organisms: Methylosinus trichosporium
Natural substrates and products: methane + NADH + H+ + O2 -> methanol + NAD+ + H2O
Substrates and products: naphthalene assay for sMMO activity
Cofactors: NADH
Function: physiological function (the enzyme is strongly regulated by the availability of copper. Methanobactin produced by Methylosinus trichosporium OB3b plays a key role in controlling expression of MMO genes in this strain)
Expression: the enzyme is strongly regulated by the availability of copper. Methanobactin produced by Methylosinus trichosporium OB3b plays a key role in controlling expression of MMO genes in this strain. When Methylosinus trichosporium OB3b is grown in the presence of CuCl2, expression of mmoX, encoding a subunit of the hydroxylase component of sMMO, is very low. Gene mmoX expression increases, when methanobactin from Methylocystis sp. strain SB2 (SB2-Mb) is added, as does whole-cell sMMO activity, but there is no significant change in the amount of copper associated with Methylosinus trichosporium OB3b. When Methylosinus trichosporium OB3b is grown in the absence of CuCl2, the mmoX expression level is high but decreases by several orders of magnitude when copper prebound to SB2-Mb (Cu-SB2-Mb) is added, and biomass-associated copper is increased. Exposure of Methylosinus trichosporium OB3b to SB2-Mb has no effect on expression of mbnA, encoding the polypeptide precursor of methanobactin in either the presence or absence of CuCl2. Gene mbnA expression is reduced when Cu-SB2-Mb is added in both the absence and presence of CuCl2. Methanobactin acts as a general signaling molecule in methanotrophs
pH optimum: 7.3 (assay at)
Temperature optimum: 30 °C (assay at)
Cloning: quantitative RT-PCR expression analysis of genes pmoA, mmoX, and mbnA
Names used: cytoplasmic methane monooxygenase; methane monooxygenase; sMMO; soluble methane monooxygenase

Sigdel, S.; Hui, G.; Smith, T.J.; Murrell, J.C.; Lee, J.K. Molecular dynamics simulation to rationalize regioselective hydroxylation of aromatic substrates by soluble methane monooxygenase (2015), Bioorg. Med. Chem. Lett., 25, 1611-1615 .
Organisms: Methylosinus trichosporium OB3b
Protein: mmoX (P27353), mmoZ (P27355), mmoY (P27354), mmoB (P27356), mmoC (Q53563), mmoD (Q53562) (P27353 (alpha/MmoX), P27355 (gamma/MmoZ), P27354 (beta/MmoY), P27356 (MmoB), Q53563 (MmoC), Q53562 (MmoD). The soluble methane monooxygenase (sMMO) consists of four components A/MMOH (composed of alpha/MmoX, beta/MmoY and gamma/MmoZ), B/MMOB (MmoB), C/MMOR (MmoC) and D/MMOD (MmoD))
Substrates and products: ethylbenzene + NAD(P)H + H+ + O2 -> ? (molecular dynamics simulation to rationalize regioselective hydroxylation of aromatic substrates); toluene + NAD(P)H + H+ + O2 -> ? (molecular dynamics simulation to rationalize regioselective hydroxylation of aromatic substrates)
Localisation: cytoplasm
Names used: sMMO; soluble methane monooxygenase

Wang, V.C.; Maji, S.; Chen, P.P.; Lee, H.K.; Yu, S.S.; Chan, S.I. Alkane oxidation methane monooxygenases, related enzymes, and their biomimetics (2017), Chem. Rev., 117, 8574-8621 .
Organisms: Methylococcus capsulatus, Methylococcus capsulatus Bath
Localisation: cytoplasm [Methylococcus capsulatus]
Names used: sMMO [Methylococcus capsulatus]; soluble methane monooxygenase [Methylococcus capsulatus]

Vekeman, B.; Kerckhof, F.M.; Cremers, G.; de Vos, P.; Vandamme, P.; Boon, N.; Op den Camp, H.J.; Heylen, K. New Methyloceanibacter diversity from North Sea sediments includes methanotroph containing solely the soluble methane monooxygenase (2016), Environ. Microbiol., 18, 4523-4536 .
Organisms: Methyloceanibacter methanicus, Methyloceanibacter methanicus R-67174
Function: metabolism (Methyloceanibacter methanicus {R-67174} is capable of oxidizing methane as sole source of carbon and energy using solely a soluble methane monooxygenase) [Methyloceanibacter methanicus]
Localisation: cytoplasm [Methyloceanibacter methanicus]
Names used: sMMO [Methyloceanibacter methanicus]; soluble methane monooxygenase [Methyloceanibacter methanicus]

Lock, M.; Nichol, T.; Murrell, J.C.; Smith, T.J. Mutagenesis and expression of methane monooxygenase to alter regioselectivity with aromatic substrates (2017), FEMS Microbiol. Lett., 364, fnx137 .
Organisms: Methylosinus trichosporium
Protein: mmoX (P27353), mmoZ (P27355), mmoY (P27354), mmoB (P27356), mmoC (Q53563), mmoD (Q53562) (P27353 (alpha/MmoX), P27355 (gamma/MmoZ), P27354 (beta/MmoY), P27356 (MmoB), Q53563 (MmoC), Q53562 (MmoD). The soluble methane monooxygenase (sMMO) consists of four components A/MMOH (composed of alpha/MmoX, beta/MmoY and gamma/MmoZ), B/MMOB (MmoB), C/MMOR (MmoC) and D/MMOD (MmoD))
Localisation: cytoplasm
Cloning: substantial improvements to the system for mutagenesis of soluble methane monooxygenase and expression of recombinant enzymes in the methanotroph Methylosinus trichosporium OB3b expression system. This system can be utilised to make a number of new mutants and to engineer soluble methane monooxygenase to increase its catalytic precision with a specific substrate whilst increasing activity by up to 6fold
Names used: sMMO; soluble methane monooxygenase

Dedysh, S.N.; Naumoff, D.G.; Vorobev, A.V.; Kyrpides, N.; Woyke, T.; Shapiro, N.; Crombie, A.T.; Murrell, J.C.; Kalyuzhnaya, M.G.; Smirnova, A.V.; Dunfield, P.F. Draft genome sequence of Methyloferula stellata AR4, an obligate Methanotroph possessing only a soluble methane monooxygenase (2015), Genome Announc., 3, e1555-14 .
Organisms: Methyloferula stellata AR4
Substrates and products: Methyloferula stellata AR4 is an aerobic acidophilic methanotroph, which, in contrast to most known methanotrophs but similar to Methylocella spp., possesses only a soluble methane monooxygenase
Function: metabolism (Methyloferula stellata AR4 is an aerobic acidophilic methanotroph, which, in contrast to most known methanotrophs but similar to Methylocella spp., possesses only a soluble methane monooxygenase)
Localisation: cytoplasm
Names used: sMMO; soluble methane monooxygenase

Wang, W.; Lippard, S.J. Diiron oxidation state control of substrate access to the active site of soluble methane monooxygenase mediated by the regulatory component (2014), J. Am. Chem. Soc., 136, 2244-2247 .
Organisms: Methylococcus capsulatus, Methylococcus capsulatus Bath.
Protein: mmoX (P22869), mmoY (P18798), mmoZ (P11987), mmoB (P18797), mmoC (P22868), mmoD (P22867) (P22869 (MmoX), P18798 (MmoY), P11987 (MmoZ), P18797 (MmoB), P22868 (MmoC), P22867 (MmoD). The soluble methane monooxygenase (sMMO) consists of four components A/MMOH (composed of alpha/MmoX, beta/MmoY and gamma/MmoZ), B/MMOB (MmoB), C/MMOR (MmoC) and D/MMOD (MmoD)) [Methylococcus capsulatus, Methylococcus capsulatus Bath.]
Substrates and products: the regulatory component (MMOB) of soluble methane monooxygenase (sMMO) has a unique N-terminal tail not found in regulatory proteins of other bacterial multicomponent monooxygenases. This N-terminal tail is indispensable for proper function, yet its solution structure and role in catalysis remain elusive. The oxidation state of the hydroxylase component, MMOH, modulates the conformation of the N-terminal tail in the MMOH-2MMOB complex, which in turn facilitates catalysis. The N-terminal tail switches from a relaxed, flexible conformational state to an ordered state upon MMOH reduction from the diiron(III) to the diiron(II) state [Methylococcus capsulatus, Methylococcus capsulatus Bath.]
Metals and ions: Iron (non-heme diiron active site in the alpha-subunit. The regulatory component (MMOB) of soluble methane monooxygenase (sMMO) has a unique N-terminal tail not found in regulatory proteins of other bacterial multicomponent monooxygenases. This N-terminal tail is indispensable for proper function, yet its solution structure and role in catalysis remain elusive. The oxidation state of the hydroxylase component, MMOH, modulates the conformation of the N-terminal tail in the MMOH-2MMOB complex, which in turn facilitates catalysis. The N-terminal tail switches from a relaxed, flexible conformational state to an ordered state upon MMOH reduction from the diiron(III) to the diiron(II) state) [Methylococcus capsulatus]
Localisation: cytoplasm [Methylococcus capsulatus]
Names used: sMMO [Methylococcus capsulatus]; soluble methane monooxygenase [Methylococcus capsulatus]

Castillo, R.G.; Banerjee, R.; Allpress, C.J.; Rohde, G.T.; Bill, E.; Que, L.; Lipscomb, J.D.; DeBeer, S. High-energy-resolution fluorescence-detected X-ray absorption of the Q intermediate of soluble methane monooxygenase (2017), J. Am. Chem. Soc., 139, 18024-18033 .
Organisms: Methylosinus trichosporium
Protein: mmoX (P27353), mmoZ (P27355), mmoY (P27354), mmoB (P27356), mmoC (Q53563), mmoD (Q53562) (P27353 (alpha/MmoX), P27355 (gamma/MmoZ), P27354 (beta/MmoY), P27356 (MmoB), Q53563 (MmoC), Q53562 (MmoD). The soluble methane monooxygenase (sMMO) consists of four components A/MMOH (composed of alpha/MmoX, beta/MmoY and gamma/MmoZ), B/MMOB (MmoB), C/MMOR (MmoC) and D/MMOD (MmoD))
Substrates and products: methane + NAD(P)H + H+ + O2 -> methanol + NAD(P)+ + H2O (presentation of experimental and computational data consistent with an open-core structure for the key intermediate in methane oxidation)
Localisation: cytoplasm
Names used: sMMO; soluble methane monooxygenase

Ross, M.O.; Rosenzweig, A.C. A tale of two methane monooxygenases (2017), J. Biol. Inorg. Chem., 22, 307-319 .
Organisms: Methylococcus capsulatus, Methylococcus capsulatus Bath, Methylococcus capsulatus Bath.
Protein: mmoX (P22869), mmoY (P18798), mmoZ (P11987), mmoB (P18797), mmoC (P22868), mmoD (P22867) (mmoX (P22869), mmoY (P18798), mmoZ (P11987), mmoB (P18797), mmoC (P22868), mmoD (P22867): P22869 (MmoX), P18798 (MmoY), P11987 (MmoZ), P18797 (MmoB), P22868 (MmoC), P22867 (MmoD). The soluble methane monooxygenase (sMMO) consists of four components A/MMOH (composed of alpha/MmoX, beta/MmoY and gamma/MmoZ), B/MMOB (MmoB), C/MMOR (MmoC) and D/MMOD (MmoD)) [Methylococcus capsulatus]; mmoX (P22869), mmoY (P18798), mmoZ (P11987), mmoB (P18797), mmoC (P22868), mmoD (P22867) (P22869 (MmoX), P18798 (MmoY), P11987 (MmoZ), P18797 (MmoB), P22868 (MmoC), P22867 (MmoD). The soluble methane monooxygenase (sMMO) consists of four components A/MMOH (composed of alpha/MmoX, beta/MmoY and gamma/MmoZ), B/MMOB (MmoB), C/MMOR (MmoC) and D/MMOD (MmoD)) [Methylococcus capsulatus Bath.]
Reaction and mechanism: methane + NAD(P)H + H+ + O2 = methanol + NAD(P)+ + H2O (reaction mechanism and reaction cycle of enzyme sMMO, via O2 activation intermediates, detailed overview) [Methylococcus capsulatus]
Natural substrates and products: methane + NADH + H+ + O2 -> methanol + NAD+ + H2O [Methylococcus capsulatus, Methylococcus capsulatus Bath, Methylococcus capsulatus Bath.]
Substrates and products: methane + NAD(P)H + H+ + O2 -> methanol + NAD(P)+ + H2O [Methylococcus capsulatus, Methylococcus capsulatus Bath.]
Cofactors: NADH [Methylococcus capsulatus]
Metals and ions: Fe2+ (enzyme sMMO contains a non-heme diiron active site) [Methylococcus capsulatus]; Iron (the diiron active site of each homodimer is located in the alpha subunit, and no other metal centers are present. The resting state active site (MMOHox) consists of two Fe(III) ions coordinated by Glu114, His147, and a solvent molecule (Fe1), and Glu209, Glu243, and His246 (Fe2). The iron ions are 3.1 A apart, coordinated in pseudooctahedral fashion and bridged by two solvent molecules as well as Glu144) [Methylococcus capsulatus]; the enzyme does not contain and require Cu2+ for activity [Methylococcus capsulatus]
Function: evolution (methanotrophs produce two genetically unrelated MMOs: soluble MMO (sMMO) expressed by a subset of methanotrophs and membrane-bound, particulate MMO (pMMO) expressed by nearly all methanotrophs. Enzyme sMMO belongs to the larger bacterial multicomponent monooxygenase (BMM) family. In organisms that have genes for both sMMO and pMMO, expression levels are coupled to intracellular copper levels in a mechanism known as the copper switch, wherein sMMO is produced at low copper concentrations while pMMO expression is mildly upregulated and sMMO expression is downregulated when copper is available) [Methylococcus capsulatus]; enzyme sMMO contains a non-heme diiron active site, active site structure, overview. Enzyme sMMO requires three protein components for maximal catalytic activity: the hydroxylase (MMOH), the reductase (MMOR), and the regulatory protein (MMOB), detailed overview [Methylococcus capsulatus]
Localisation: cytoplasm [Methylococcus capsulatus]; soluble [Methylococcus capsulatus]
Subunits: enzyme sMMO requires three protein components for maximal catalytic activity: the hydroxylase (MMOH), the reductase (MMOR), and the regulatory protein (MMOB), detailed overview [Methylococcus capsulatus]
Molecular weight: 251000 Da [Methylococcus capsulatus]
Crystal structure: enzyme sMMO crystal structure analysis, PDB ID 1MTY [Methylococcus capsulatus]
Names used: sMMO [Methylococcus capsulatus]; soluble methane monooxygenase [Methylococcus capsulatus]

Zhang, T.; Zhou, J.; Wang, X.; Zhang, Y. Coupled effects of methane monooxygenase and nitrogen source on growth and poly-beta-hydroxybutyrate (PHB) production of Methylosinus trichosporium OB3b (2017), J. Environ. Sci. (China), 52, 49-57 .
Organisms: Methylosinus trichosporium
Protein: mmoX (P27353), mmoZ (P27355), mmoY (P27354), mmoB (P27356), mmoC (Q53563), mmoD (Q53562) (P27353 (alpha/MmoX), P27355 (gamma/MmoZ), P27354 (beta/MmoY), P27356 (MmoB), Q53563 (MmoC), Q53562 (MmoD). The soluble methane monooxygenase (sMMO) consists of four components A/MMOH (composed of alpha/MmoX, beta/MmoY and gamma/MmoZ), B/MMOB (MmoB), C/MMOR (MmoC) and D/MMOD (MmoD))
Function: metabolism (ammonia-supplied Methylosinus trichosporium OB3b containing soluble methane monooxygenase (sMMO) grow at the fastest rate, while the highest poly-beta-hydroxybutyrate content is obtained by transferring nitrate-supplied bacteria with the expression of particulate methane monooxygenase (pMMO) to nitrogen-free mineral salts (NFMS) + 0.005 mmol/l Cu medium)
Localisation: cytoplasm
Names used: sMMO; soluble methane monooxygenase

Lee, S.J. Hydroxylation of methane through component interactions in soluble methane monooxygenases (2016), J. Microbiol., 54, 277-282 .
Organisms: Methylococcus capsulatus, Methylococcus capsulatus Bath., Methylosinus trichosporium
Protein: mmoX (P22869), mmoY (P18798), mmoZ (P11987), mmoB (P18797), mmoC (P22868), mmoD (P22867) (P22869 (MmoX), P18798 (MmoY), P11987 (MmoZ), P18797 (MmoB), P22868 (MmoC), P22867 (MmoD). The soluble methane monooxygenase (sMMO) consists of four components A/MMOH (composed of alpha/MmoX, beta/MmoY and gamma/MmoZ), B/MMOB (MmoB), C/MMOR (MmoC) and D/MMOD (MmoD)) [Methylococcus capsulatus, Methylococcus capsulatus Bath.]; mmoX (P27353), mmoZ (P27355), mmoY (P27354), mmoB (P27356), mmoC (Q53563), mmoD (Q53562) (P27353 (alpha/MmoX), P27355 (gamma/MmoZ), P27354 (beta/MmoY), P27356 (MmoB), Q53563 (MmoC), Q53562 (MmoD). The soluble methane monooxygenase (sMMO) consists of four components A/MMOH (composed of alpha/MmoX, beta/MmoY and gamma/MmoZ), B/MMOB (MmoB), C/MMOR (MmoC) and D/MMOD (MmoD)) [Methylosinus trichosporium]
Natural substrates and products: methane + NAD(P)H + H+ + O2 -> methanol + NAD(P)+ + H2O (methane hydroxylation through methane monooxygenases is a key aspect due to their control of the carbon cycle in the ecology system) [Methylococcus capsulatus, Methylosinus trichosporium, Methylococcus capsulatus Bath.]
Substrates and products: methane + NAD(P)H + H+ + O2 -> methanol + NAD(P)+ + H2O [Methylococcus capsulatus, Methylosinus trichosporium, Methylococcus capsulatus Bath.]
Metals and ions: Fe3+ (the enzyme has diiron (FeIII-FeIII) active sites where different types of hydrocarbons are oxidized through orchestrated hydroxylase, regulatory and reductase components for precise control of hydrocarbons, oxygen, protons, and electrons) [Methylococcus capsulatus]
Function: metabolism (methane hydroxylation through methane monooxygenases is a key aspect due to their control of the carbon cycle in the ecology system) [Methylococcus capsulatus, Methylosinus trichosporium]
Expression: up-regulated (expressed in copper-limited conditions) [Methylococcus capsulatus, Methylosinus trichosporium]
Localisation: cytoplasm [Methylococcus capsulatus, Methylosinus trichosporium]
Subunits: the hydroxylase (MMOH) component is a homodimer that consists of two protomers, and each protomer has three polypeptides (alphabetagamma), 60600 (alpha/MmoX) + 40500 (beta/MmoY) + 19800 (gamma/MmoZ), two equivalent of the regulatory component (MmoB) bind to one equivalent MMOH (alpha2beta2gamma2), + reductase protein (MmoC), + 12000 (MmoD) [Methylococcus capsulatus]
Molecular weight: 251000 Da [Methylococcus capsulatus]
Names used: sMMO [Methylococcus capsulatus, Methylosinus trichosporium]; soluble methane monooxygenase [Methylosinus trichosporium]

Nguyen, N.L.; Yu, W.J.; Yang, H.Y.; Kim, J.G.; Jung, M.Y.; Park, S.J.; Roh, S.W.; Rhee, S.K. A novel methanotroph in the genus Methylomonas that contains a distinct clade of soluble methane monooxygenase (2017), J. Microbiol., 55, 775-782 .
Organisms: Methylomonas sp., Methylomonas sp. EMGL16-1
Protein: A0A250DUW2 (mmoX encodes the alpha-unit of soluble methane monooxygenase) [Methylomonas sp., Methylomonas sp. EMGL16-1]
Localisation: cytoplasm [Methylomonas sp.]
Names used: sMMO [Methylomonas sp.]; soluble methane monooxygenase [Methylomonas sp.]

Larsen, O.; Karlsen, O.A. Transcriptomic profiling of Methylococcus capsulatus (Bath) during growth with two different methane monooxygenases (2016), MicrobiologyOpen, 5, 254-267 .
Organisms: Methylococcus capsulatus, Methylococcus capsulatus Bath, Methylococcus capsulatus Bath.
Protein: mmoX (P22869), mmoY (P18798), mmoZ (P11987), mmoB (P18797), mmoC (P22868), mmoD (P22867) (mmoX (P22869), mmoY (P18798), mmoZ (P11987), mmoB (P18797), mmoC (P22868), mmoD (P22867): P22869 (MmoX), P18798 (MmoY), P11987 (MmoZ), P18797 (MmoB), P22868 (MmoC), P22867 (MmoD). The soluble methane monooxygenase (sMMO) consists of four components A/MMOH (composed of alpha/MmoX, beta/MmoY and gamma/MmoZ), B/MMOB (MmoB), C/MMOR (MmoC) and D/MMOD (MmoD)) [Methylococcus capsulatus]; mmoX (P22869), mmoY (P18798), mmoZ (P11987), mmoB (P18797), mmoC (P22868), mmoD (P22867) (P22869 (MmoX), P18798 (MmoY), P11987 (MmoZ), P18797 (MmoB), P22868 (MmoC), P22867 (MmoD). The soluble methane monooxygenase (sMMO) consists of four components A/MMOH (composed of alpha/MmoX, beta/MmoY and gamma/MmoZ), B/MMOB (MmoB), C/MMOR (MmoC) and D/MMOD (MmoD)) [Methylococcus capsulatus Bath.]
Natural substrates and products: methane + NADH + H+ + O2 -> methanol + NAD+ + H2O [Methylococcus capsulatus, Methylococcus capsulatus Bath, Methylococcus capsulatus Bath.]
Cofactors: NADH [Methylococcus capsulatus]
Metals and ions: the soluble methane monooxygenase contains no copper [Methylococcus capsulatus]
Function: metabolism (the enzyme expresses the soluble enzyme form under copper limitation, and the membrane-bound particulate MMO at high copper-to-biomass ratio, analysis of the mechanism of the copper switch. Transcriptomic profiling of particulate MMO, EC 1.14.18.3, and soluble MMO, using Methylococcus capsulatus DNA microarrays. 137 ORFs are found to be differentially expressed between cells producing sMMO and pMMO, while only minor differences in gene expression are observed between the pMMO-producing cultures. Of these, 87 genes are upregulated during sMMO-producing cells, i.e. during copper-limited growth. Major changes takes place in the respiratory chain between pMMO-and sMMO-producing cells, and quinone are predominantly used as the electron donors for methane oxidation by pMMO. Proposed pathway of methane oxidation in Methylococcus capsulatus cells producing either sMMO or pMMO, overview) [Methylococcus capsulatus]; metabolism (the high number of up-regulated genes in cells producing soluble methane monooxygenase shows that Methylococcus capsulatus is highly adapted to copper-limited growth) [Methylococcus capsulatus]
Localisation: cytoplasm [Methylococcus capsulatus]
Source tissue: transcriptomic profiling of soluble MMO is used to investigate the gene expression pattern in Methylococcus capsulatus during methanotrophic growth in the presence and absence of copper, overview [Methylococcus capsulatus]
Names used: sMMO [Methylococcus capsulatus]; soluble methane monooxygenase [Methylococcus capsulatus]

Zhang, S.; Karthikeyan, R.; Fernando, S. Low-temperature biological activation of methane structure, function and molecular interactions of soluble and particulate methane monooxygenases (2017), Rev. Environ. Sci. Biotechnol., 16, 611-623 .
Organisms: Methylococcus capsulatus, Methylococcus capsulatus Bath, Methylosinus trichosporium
Protein: mmoX (P27353), mmoZ (P27355), mmoY (P27354), mmoB (P27356), mmoC (Q53563), mmoD (Q53562) (P27353 (alpha/MmoX), P27355 (gamma/MmoZ), P27354 (beta/MmoY), P27356 (MmoB), Q53563 (MmoC), Q53562 (MmoD). The soluble methane monooxygenase (sMMO) consists of four components A/MMOH (composed of alpha/MmoX, beta/MmoY and gamma/MmoZ), B/MMOB (MmoB), C/MMOR (MmoC) and D/MMOD (MmoD)) [Methylosinus trichosporium]
Reaction and mechanism: methane + NAD(P)H + H+ + O2 = methanol + NAD(P)+ + H2O (reaction mechanism of enzyme sMMO. During methane oxidation, first, the regulatory protein docks at the alpha2beta2 interface of alpha2beta2gamma2 of hydroxylase and therefore triggering a conformational change in the alpha-subunit. Subsequently, the hydroxylase acts as a proton carrier allowing oxygen and methane interface with the di-iron center, overview) [Methylococcus capsulatus]
Natural substrates and products: methane + NADH + H+ + O2 -> methanol + NAD+ + H2O [Methylococcus capsulatus, Methylosinus trichosporium, Methylococcus capsulatus Bath]
Cofactors: FAD [Methylococcus capsulatus]; FAD (soluble methane monooxygenase consists of three subunits: a hydroxylase bridged with binuclear iron cluster, an NADH-dependent reductase component containing both flavin adenine dinucleotide (FAD) and ferredoxin [Fe2S2] cofactors, and regulatory protein which controls the reaction between the previous two. Low-temperature activation of methane is primarily achieved via Fe/Fe complex in the hydroxylase subunit. The Fe2S2 complex in soluble methane monooxygenase reductase only acts as a wired mediator to assist electron transport from the NAD/FAD redox couple to the di-iron complex in the hydroxylase. NAD and FAD simultaneously bind to a canyon region located midway between the two lobes in the reductase, forming a continuous wire, assisting the electron transport. The regulatory protein plays a vital role in helping the hydroxylase and reductase subunits to interface and causing conformational changes that control methane oxidation) [Methylosinus trichosporium]; the overall picture of the sMMO reductase reveals an electron pathway as NADH -> FAD -> [2Fe-2S] -> methane monohydroxylase (MMOH) [Methylococcus capsulatus]; NADH [Methylococcus capsulatus]; NADH (soluble methane monooxygenase consists of three subunits: a hydroxylase bridged with binuclear iron cluster, an NADH-dependent reductase component containing both flavin adenine dinucleotide (FAD) and ferredoxin [Fe2S2] cofactors, and regulatory protein which controls the reaction between the previous two. Low-temperature activation of methane is primarily achieved via Fe/Fe complex in the hydroxylase subunit. The Fe2S2 complex in soluble methane monooxygenase reductase only acts as a wired mediator to assist electron transport from the NAD/FAD redox couple to the di-iron complex in the hydroxylase. NAD and FAD simultaneously bind to a canyon region located midway between the two lobes in the reductase, forming a continuous wire, assisting the electron transport. The regulatory protein plays a vital role in helping the hydroxylase and reductase subunits to interface and causing conformational changes that control methane oxidation) [Methylosinus trichosporium]; [2Fe-2S]-center [Methylococcus capsulatus]
Metals and ions: Fe2+ (the Fe2S2 domain of the reductase protein transfers electrons to carboxylate-bridged di-iron centers in the hydroxylase component of sMMO, structure of the Fe2S2 (ferredoxin) domain of sMMO reductase, overview. The Fe2S2 cluster is a di-iron pair coordinated by the sulfur atoms of cysteine residues 42, 47, 50, and 82) [Methylococcus capsulatus]; Iron (soluble methane monooxygenase consists of three subunits: a hydroxylase bridged with binuclear iron cluster, an NADH-dependent reductase component containing both flavin adenine dinucleotide (FAD) and ferredoxin [Fe2S2] cofactors, and regulatory protein which controls the reaction between the previous two. Low-temperature activation of methane is primarily achieved via Fe/Fe complex in the hydroxylase subunit. The Fe2S2 complex in soluble methane monooxygenase reductase only acts as a wired mediator to assist electron transport from the NAD/FAD redox couple to the di-iron complex in the hydroxylase. NAD and FAD simultaneously bind to a canyon region located midway between the two lobes in the reductase, forming a continuous wire, assisting the electron transport. The regulatory protein plays a vital role in helping the hydroxylase and reductase subunits to interface and causing conformational changes that control methane oxidation) [Methylosinus trichosporium]
Function: analysis of structural and functional differences of sMMO and pMMO, EC 1.14.18.3, substrate/product/cofactor-active site interactions, docking analysis of interactions between cofactors and corresponding enzymes. Molecular simulations and modeling, overview. Structural architecture of sMMO. Enzyme sMMO requires three protein components for maximal catalytic activity: the hydroxylase (MMOH), the reductase (MMOR), and the regulatory protein (MMOB), structure-function relationships, detailed overview. MMOR consists of a NAD binding domain, an FAD-binding domain and a ferredoxin and plays a key role in the delivery of electrons within sMMO enzyme systems. The Fe2S2 domain appears to be the MMOH (methane monooxygenase hydroxylase) binding site, sMMOH docking simulations. MMOB acts as a controller of the methane-to-methanol conversion reaction [Methylococcus capsulatus]; physiological function (MMO is an enzyme complex that can oxidize the C-H bonds in methane and other alkanes. As one of the oxidoreductase group,MMOplays a critical role in the first step of methanotrophs metabolism where methane is transformed into methanol) [Methylococcus capsulatus]
Localisation: cytoplasm [Methylococcus capsulatus, Methylosinus trichosporium]; soluble [Methylococcus capsulatus]
Subunits: structural architecture of sMMO, overview. Enzyme sMMO requires three protein components for maximal catalytic activity: the hydroxylase (MMOH), the reductase (MMOR), and the regulatory protein (MMOB), detailed overview. MMOR consists of a NAD binding domain, an FAD-binding domain and a ferredoxin and plays a key role in the delivery of electrons within sMMO enzyme systems. The Fe2S2 domain appears to be the MMOH (methane monooxygenase hydroxylase) binding site [Methylococcus capsulatus]
pH optimum: 6.5-7 [Methylosinus trichosporium]
Temperature optimum: 20-25 °C [Methylosinus trichosporium]; 37 °C [Methylococcus capsulatus]
Application: energy production (teh enzyme can be used as biocatalysts for industrial activation of methane at relatively low temperatures required for breaking the highly stable C-H bond(s)) [Methylococcus capsulatus]
Names used: sMMO [Methylococcus capsulatus, Methylosinus trichosporium]; soluble methane monooxygenase [Methylococcus capsulatus, Methylosinus trichosporium]